phaselate biosynthesis

6 reactions in ModelSEED biochemistry, ordered through shared intermediates.

1. 4-Coumarate:CoA ligase (AMP-forming) (rxn01182): ATP + CoA + 4-Coumarate <=> PPi + AMP + 4-Coumaroyl-CoA. EC 6.2.1.12; dG'0 -2.8 +/- 0.4 kcal/mol (eQuilibrator)
2. 4-Coumaroyl-CoA:shikimate O-(hydroxycinnamoyl)transferase (rxn01743): 4-Coumaroyl-CoA + Shikimate <=> CoA + 4-Coumaroylshikimate. EC 2.3.1.133
3. RXN-2581.c (rxn23801): NADPH + O2 + H+ + 4-Coumaroylshikimate => H2O + NADP + caffeoylshikimate. EC 1.14.13.36
4. RXN-2621.c (rxn23803): CoA + caffeoylshikimate <=> Caffeoyl-CoA + Shikimate. EC 3.1.2.-
5. RXN-10825.c (rxn21141): L-Malate + Caffeoyl-CoA <=> CoA + Phaseolic acid. dG'0 -2.0 +/- 0.7 kcal/mol (eQuilibrator)
6. unnamed reaction (rxn44848): O2 + 4-Coumaroylshikimate + Reduced flavin <=> H2O + H+ + Flavin + caffeoylshikimate

Classes: Aromatic Compound Biosynthesis